Oxygen-regulated COX subunit isoform switch in yeast and mammals
Redox and Reactive Oxygen Species Regulation of Mitochondrial Cytochrome c Oxidase Biogenesis. Myriam Bourens, et al. Antioxid Redox Signal. 2013 Dec 1;19(16):1940-1952. PMC3852343, F3

Mechanisms of oxygen-regulated COX subunit isoform switch in yeast and mammals. (A) Transcriptional regulation of COX5a/COX5b in the yeast Saccharomyces cerevisiae. Normoxic (>0.5 μM O2) repression of COX5b is mediated through a heme-dependent pathway. In the presence of oxygen, heme is synthesized and binds to the transcriptional factor Hap1 leading to its activation. Hap1 induces the expression of a set of OXPHOS genes, including CYC1 and CYC7. It also activates the expression of the general transcription repressor Rox1, which binds to a consensus ATTGTTCTC box on the promoter region of anaerobic genes, such as COX5b, CYC7, and itself to repress their expression. Hap1 acts on CYC7 and ROX1 as an activator directly and also as a repressor through Rox1. This feedback regulatory loop has been proposed to confer mutational robustness in yeast transcription factor regulation (). Additional gene-specific transcriptional repressors may act, such as Ord1, in the case of COX5b. In normoxia and in a carbon source-dependent manner, the Hap2/3/4/5 transcriptional complex binds to consensus TNRTTGGT boxes and activates expression of aerobic genes, including most OXPHOS genes, such as COX5a and CYC1. In this way in normoxia, most COX contains the Cox5a isoform. In hypoxia, the heme-dependent Hap1 and Hap2/3/4/5 complexes are not activated. COX5a and CYC1 expression is not induced and COX5b and CYC7 expression is de-repressed. In consequence, the total amount of COX is decreased, but a higher proportion contains Cox5b. The hypoxic enzyme acts a nitric oxide (NO) synthase, releasing NO that act as a signaling molecule to further induce hypoxic gene expression. (B) Model for regulation of COX4-1/COX4-2 switch by the hypoxia inducing factor 1 (HIF-1) in mammalian cells. HIF-1 is a heterodimeric complex composed of a constitutively expressed HIF-1β subunit and an O2-regulated HIF-1α or HIF-2α subunit. In normoxia, HIF-1α is hydroxylated by prolyl hydroxylases (PHDs) and subjected to degradation. HIF-1α is also hydroxylated by factor inhibiting HIF-1 (FIH-1) at the asparagine residue, which inhibits its interaction with the p300 coactivator and inactivates HIF-1-mediated transcription of COXIV-2. In hypoxia/anoxia, when oxygen tension drops below 3%, HIF-1α is stabilized, translocates to the nucleus, and forms a heterodimer with HIF-1β on HIF-1-responsive element (HRE) sites to activate a plethora of hypoxic genes, including COXIV-2. HIF-1 also further activates mitochondrial LON protease expression that preferentially degrades COX4-1 in hypoxia (34), which facilitates the subunit switch of COX4-1 to COX4-2.

Text mining of the figure suggests these Homo sapiens genes: COX5A, CYC1, COX5B
